pyrrolotetramate polyene with bicyclo[4.2.2]deca-2,5,8-triene biosynthetic gene cluster (FunBGCs FBGC00665)

Organism: Sphaerosporella brunnea Sb_GMNB300
Core enzymes: PKS-NRPS

Genes, in cluster order
- bruA (FN846DRAFT_407145; KAA8894529.1; 4125 aa, -): polyketide synthase-nonribosomal peptide synthetase BruA
- bruB (FN846DRAFT_922899; KAA8894530.1; 152 aa, +): pericyclase BruB

References: PMID 37310230, doi:10.1021/jacs.3c02380